ModelSEED biochemistry: EC 5.5.1

105 reactions.

trans,trans-Farnesyl-diphosphate sesquiterpenoid-lyase (isomerizing) (rxn01660): Farnesyldiphosphate <=> NPP. EC 5.5.1.-; KEGG R02310; also called trans,trans-Farnesyl-diphosphate sesquiterpenoid-lyase
4-Sulfolactone lyase (rxn03695): H+ + 3-Sulfomuconate <=> 4-Sulfolactone. EC 5.5.1.-; KEGG R05394; MetaCyc RXN-9732
carotenoid psi-end group lyase (decyclizing) (rxn04769): Neurosporene => alpha-Zeacarotene. EC 5.5.1.-, 5.5.1.18; KEGG R06960; MetaCyc RXN-8040
carotenoid beta-end group lyase (decyclizing) (rxn04771): delta-Carotene => alpha-Carotene. EC 5.5.1.-, 5.5.1.19; KEGG R06962; MetaCyc RXN1F-148
R07829 (rxn07620): Crotonyl-CoA => Cyclopropanecarboxyl-CoA. EC 5.5.1.-; KEGG R07829
carotenoid beta-end group lyase (decyclizing) (rxn11625): Neurosporene => beta-Zeacarotene. EC 5.5.1.-, 5.5.1.19; KEGG R04801; MetaCyc RXN-8038; Rhea 67976, 67977, 67978, 67979
RXN-10087.c (rxn20846): H+ + Cl- + 4-Carboxymethylenebut-2-en-4-olide <=> (+)-5-chloromuconolactone. EC 5.5.1.-; MetaCyc RXN-10087
RXN-10088.c (rxn20847): H+ + Cl- + 3-methyl-cis-dienelactone <=> 5-chloro-3-methyl-cis-dienelactone. EC 5.5.1.-; MetaCyc RXN-10088
RXN-10124.c (rxn20872): H+ + F- + 4-Carboxymethylenebut-2-en-4-olide <=> 5-Fluoromuconolactone. EC 5.5.1.-; MetaCyc RXN-10124
cycloeucalenol lyase (cyclopropane-decyclizing) (rxn22207): 31-norcycloartenol <=> 29-norlanosterol. EC 5.5.1.-; MetaCyc RXN-11876
RXN-8038.d (rxn24576): Neurosporene => beta-Zeacarotene. EC 5.5.1.-, 5.5.1.19; KEGG R04801; MetaCyc RXN-8038; Rhea 67976, 67977, 67978, 67979; also called carotenoid beta-end group lyase (decyclizing); obsolete duplicate of rxn11625
RXN-8040.d (rxn24578): Neurosporene => alpha-Zeacarotene. EC 5.5.1.-, 5.5.1.18; KEGG R06960; MetaCyc RXN-8040; also called carotenoid psi-end group lyase (decyclizing); obsolete duplicate of rxn04769
RXN1F-148.d (rxn28803): delta-Carotene => alpha-Carotene. EC 5.5.1.-, 5.5.1.19; KEGG R06962; MetaCyc RXN1F-148; also called carotenoid beta-end group lyase (decyclizing); obsolete duplicate of rxn04771
RXN1F-150 (rxn32532): trans-lycopene <=> gamma-Carotene. EC 5.5.1.-; not balanced as written (CPDFORMERROR)
unnamed reaction (rxn40690): flavuxanthin => (2R,6R,2'R,6'R)-(2,2'-bis(4-hydroxy-3-methyl-2-butenyl)-gamma,gamma-carotene). EC 5.5.1.M10; MetaCyc RXN-19171
unnamed reaction (rxn40764): flavuxanthin => sarprenoxanthin. EC 5.5.1.-; MetaCyc RXN-19177
unnamed reaction (rxn44444): 2-(4-hydroxy-3-methylbut-2-enyl)-2'-(3-methylbut-2-enyl)-3',4'-didehydro-1',2'-dihydro-beta,psi-caroten-1'-ol => 2,2'-bis-(4-hydroxy-3-methybut-2-enyl)-beta,beta-carotene. EC 5.5.1.M11; MetaCyc RXN-19172
unnamed reaction (rxn44742): flavuxanthin => (2R,6R,2'R,6'R)-decaprenoxanthin. EC 5.5.1.M9; MetaCyc RXN18HP-6
unnamed reaction (rxn46502): Chlorobactene => beta-Isorenieratene. EC 5.5.1.M8; MetaCyc RXN-19136
2,5-Dihydro-5-oxofuran-2-acetate lyase (decyclizing) (rxn02782): Muconolactone <=> H+ + cis,cis-Muconate. EC 5.5.1.1; dG'0 1.9 +/- 0.8 kcal/mol (openTECR); KEGG R03959; MetaCyc MUCONATE-CYCLOISOMERASE-RXN; BiGG CATB; also called 4-carboxymethyl-4-hydroxyisocrotonolactone lyase (decyclizing); CatB; MCI; cis,cis-muconate cycloisomerase
2-Hydroxy-2-hydropyrone-4,6-dicarboxylate lyase (decyclizing) (rxn03097): 4-Carboxy-2-hydroxymuconate semialdehyde => 2-Hydroxy-2-hydropyrone-4,6-dicarboxylate. EC 5.5.1.1; KEGG R04489; MetaCyc R107-RXN
4-Methylmuconolactone lyase (decyclizing) (rxn03612): 4-Methylmuconolactone <=> H+ + 3-Methyl-cis,cis-muconate. EC 5.5.1.1, 5.5.1.7; KEGG R05300; MetaCyc RXN-10081
R05390 (rxn03691): H+ + 3-Chloro-cis,cis-muconate <=> CO2 + Cl- + Protoanemonin. EC 5.5.1.1; KEGG R05390
4-fluoromuconolactone lyase (decyclizing) (rxn07904): H+ + 3-Fluoro-cis,cis-muconate <=> 4-Fluoromuconolactone. EC 5.5.1.1; KEGG R08116
muconate cycloisomerase (rxn12678): H+ + cis,cis-Muconate <=> mucolactone. EC 5.5.1.1
2,5-Dihydro-5-oxofuran-2-acetate lyase (decyclizing) (rxn15641): H+ + cis,cis-Muconate <=> (S)-5-Oxo-2,5-dihydrofuran-2-acetate. EC 5.5.1.1; dG'0 -1.9 +/- 0.8 kcal/mol (openTECR); KEGG R06989; MetaCyc MUCONATE-CYCLOISOMERASE-RXN; Rhea 30031, 30032, 30033, 30034
muconate cycloisomerase (rxn16091): H+ + 3-Methyl-cis,cis-muconate => 3-Methylmuconolactone. EC 5.5.1.1; KEGG R09229
2-Carboxy-2,5-dihydro-5-oxofuran-2-acetate lyase (decyclizing) (rxn02369): 4-Carboxymuconolactone <=> H+ + 3-Carboxy-cis,cis-muconate. EC 5.5.1.2; KEGG R03307; MetaCyc 5.5.1.2-RXN; BiGG MUCCY-kt, PCAB; Rhea 23656, 23657, 23658, 23659; also called 3-carboxy-cis,cis-muconate cycloisomerase; 3-carboxymuconolactone hydrolase; beta-carboxymuconate lactonizing enzyme
Tetrahydroxypteridine lyase (isomerizing) (rxn02902): Tetrahydroxypteridine => Xanthine-8-carboxylate. EC 5.5.1.3; dG'0 -3.8 +/- 0.0 kcal/mol (openTECR); KEGG R04154; MetaCyc TETRAHYDROXYPTERIDINE-CYCLOISOMERASE-RXN; Rhea 18097, 18098, 18099, 18100; also called tetrahydroxypteridine cycloisomerase
1D-myo-inositol-3-phosphate lyase (isomerizing) (rxn05072): D-glucose-6-phosphate => Inositol 3-phosphate. EC 5.5.1.4; KEGG R07324; MetaCyc MYO-INOSITOL-1-PHOSPHATE-SYNTHASE-RXN; BiGG INO1; Rhea 10716, 10717, 10718, 10719; also called 1L-myo-inositol-1-phosphate lyase (isomerizing); D-glucose 6-phosphate cycloaldolase; Inositol-3-phosphate synthase; glucocycloaldolase
1D-myo-inositol-3-phosphate lyase (isomerizing) (rxn15668): alpha-D-Glucose 6-phosphate => Inositol 3-phosphate. EC 5.5.1.4; KEGG R07324; MetaCyc MYO-INOSITOL-1-PHOSPHATE-SYNTHASE-RXN; also called 1L-myo-inositol-1-phosphate lyase (isomerizing); D-glucose 6-phosphate cycloaldolase; glucocycloaldolase; glucose 6-phosphate cyclase
1D-myo-inositol-3-phosphate lyase (isomerizing) (rxn15669): beta-D-Glucose 6-phosphate => Inositol 3-phosphate. EC 5.5.1.4; KEGG R07324; MetaCyc RXN66-579; also called myo-inositol-1-phosphate synthase
inositol-3-phosphate synthase (rxn20219): D-glucose-6-phosphate => Inositol 3-phosphate. EC 5.5.1.4; KEGG R07324; MetaCyc MYO-INOSITOL-1-PHOSPHATE-SYNTHASE-RXN; BiGG INO1; Rhea 10716, 10717, 10718, 10719; also called 1D-myo-inositol-3-phosphate lyase (isomerizing); 1L-myo-inositol-1-phosphate lyase (isomerizing); D-glucose 6-phosphate cycloaldolase; glucocycloaldolase; obsolete duplicate of rxn05072, rxn38173
myo-inositol-1-phosphate synthase (rxn32550): beta-D-Glucose 6-phosphate => Inositol 3-phosphate. EC 5.5.1.4; KEGG R07324; MetaCyc RXN66-579; also called 1D-myo-inositol-3-phosphate lyase (isomerizing); obsolete duplicate of rxn15669
MYO-INOSITOL-1-PHOSPHATE-SYNTHASE-RXN.e (rxn38173): D-glucose-6-phosphate => Inositol 3-phosphate. EC 5.5.1.4; KEGG R07324; MetaCyc MYO-INOSITOL-1-PHOSPHATE-SYNTHASE-RXN; BiGG INO1; Rhea 10716, 10717, 10718, 10719; also called 1D-myo-inositol-3-phosphate lyase (isomerizing); 1L-myo-inositol-1-phosphate lyase (isomerizing); D-glucose 6-phosphate cycloaldolase; Inositol-3-phosphate synthase; obsolete duplicate of rxn05072, rxn20219
MYO-INOSITOL-1-PHOSPHATE-SYNTHASE-RXN.e.maizeexp.ALPHA-GLC-6-P (rxn38174): alpha-D-Glucose 6-phosphate => Inositol 3-phosphate. EC 5.5.1.4; KEGG R07324; MetaCyc MYO-INOSITOL-1-PHOSPHATE-SYNTHASE-RXN; also called 1D-myo-inositol-3-phosphate lyase (isomerizing); 1L-myo-inositol-1-phosphate lyase (isomerizing); D-glucose 6-phosphate cycloaldolase; glucocycloaldolase; obsolete duplicate of rxn15668
3-carboxy-2,5-dihydro-5-oxofuran-2-acetate lyase (decyclizing) (rxn02370): H+ + 3-Carboxy-cis,cis-muconate => 4-Carboxy-2,5-dihydro-2-oxofuran-5-acetate. EC 5.5.1.5; KEGG R03308; MetaCyc CARBOXY-CISCIS-MUCONATE-CYCLASE-RXN; Rhea 14977, 14978, 14979, 14980; also called 3-carboxymuconate cyclase; carboxy-cis,cis-muconate cyclase
flavanone lyase (decyclizing) (rxn01769): Isosalipurpol => Naringenin. EC 5.5.1.6; KEGG R02446; MetaCyc CHALCONE-ISOMERASE-RXN; also called Naringenin chalcone isomerase; chalcone isomerase; chalcone-flavanone isomerase
Flavanone lyase (decyclizing) (rxn02075): 2'-Hydroxychalcone => Flavanone. EC 5.5.1.6; KEGG R02898
flavanone lyase (decyclizing) (rxn04411): Isoliquiritigenin => Liquiritigenin. EC 5.5.1.6; KEGG R06556; MetaCyc CHALCONE-ISOMERASE-RXN, RXN-3221
flavanone lyase (decyclizing) (rxn05083): Chalcone => Flavanone. EC 5.5.1.6; KEGG R07344; not balanced as written (MI:O:1)
flavanone lyase (decyclizing) (rxn07780): Pinocembrin chalcone => Pinocembrin. EC 5.5.1.6; KEGG R07990; MetaCyc RXN-7647
flavanone lyase (decyclizing) (rxn07785): Butein => Butin. EC 5.5.1.6; KEGG R07995
Flavanone lyase (decyclizing) (rxn15378): 2'-Hydroxychalcone => (2S)-Flavanone. EC 5.5.1.6; KEGG R02898
flavanone lyase (decyclizing) (rxn15672): Chalcone => (2S)-Flavanone. EC 5.5.1.6; KEGG R07344; not balanced as written (MI:O:1)
Naringenin chalcone isomerase (rxn19170): Isosalipurpol => Naringenin. EC 5.5.1.6; MetaCyc APIGNAR-RXN
chalcone-flavanone isomerase (rxn19287): Chalcones <=> FLAVANONES. EC 5.5.1.6; MetaCyc CHALCONE-ISOMERASE-RXN; also called chalcone isomerase; flavanone lyase (decyclizing); not balanced as written (MI:H:-9/O:-2/R:9)
CHALCONE-ISOMERASE-RXN.d (rxn27750): Chalcones <=> FLAVANONES. EC 5.5.1.6; MetaCyc CHALCONE-ISOMERASE-RXN; also called chalcone isomerase; chalcone-flavanone isomerase; flavanone lyase (decyclizing); not balanced as written (MI:H:-9/O:-2/R:9); obsolete duplicate of rxn19287
RXN-3221.d (rxn27752): Isoliquiritigenin => Liquiritigenin. EC 5.5.1.6; KEGG R06556; MetaCyc CHALCONE-ISOMERASE-RXN, RXN-3221; also called flavanone lyase (decyclizing); obsolete duplicate of rxn04411
RXN-7647.d (rxn28345): Pinocembrin chalcone => Pinocembrin. EC 5.5.1.6; KEGG R07990; MetaCyc RXN-7647; also called flavanone lyase (decyclizing); obsolete duplicate of rxn07780
chalcone-flavanone isomerase (rxn36668): Isosalipurpol => (2R)-4',5,7-trihydroxyflavan-4-one. EC 5.5.1.6; MetaCyc CHALCONE-ISOMERASE-RXN; also called chalcone isomerase; flavanone lyase (decyclizing)
Naringenin chalcone isomerase (rxn38044): Isosalipurpol => Naringenin. EC 5.5.1.6; KEGG R02446; MetaCyc CHALCONE-ISOMERASE-RXN; also called chalcone isomerase; chalcone-flavanone isomerase; flavanone lyase (decyclizing); obsolete duplicate of rxn01769
2-Chloro-2,5-dihydro-5-oxofuran-2-acetate lyase (decyclizing) (rxn02970): 2-Chloro-5-oxo-2,5-dihydrofuran-2-acetate <=> H+ + 3-Chloro-cis,cis-muconate. EC 5.5.1.7; KEGG R04259; MetaCyc RXN-9892; Rhea 11032, 11033, 11034, 11035; also called chloromuconate cycloisomerase; muconate cycloisomerase II
rxn03692 (rxn03692): 4-Carboxymethylenebut-2-en-4-olide => 3-Chloro-cis,cis-muconate. EC 5.5.1.7; not balanced as written (MI:Cl:-1|CI:1)
R05392 (rxn03693): Cl- + trans-2-Chlorodienelactone => 2,5-Dichloro-cis,cis-muconate. EC 5.5.1.7; KEGG R05392; MetaCyc CHLOROMUCISOM-RXN
2-chloro-2,5-dihydro-5-oxofuran-2-acetate lyase (rxn04649): Cl- + 2,5-Dichloro-carboxymethylenebut-2-en-4-olide => 2,3,5-Trichloro-cis,cis-muconate. EC 5.5.1.7; KEGG R06834; MetaCyc RXN-9889
2-chloro-2,5-dihydro-5-oxofuran-2-acetate lyase (decyclizing) (rxn04655): trans-4-Carboxymethylenebut-2-en-4-olide => 2-Chloro-cis,cis-muconate. EC 5.5.1.7; not balanced as written (MI:Cl:-1|CI:1)
R05391 (rxn06910): 3-Chloro-cis,cis-muconate <=> Cl- + 4-Carboxymethylenebut-2-en-4-olide. EC 5.5.1.7; KEGG R05391; MetaCyc RXN-9893; also called 3-chloro-cis,cis-muconate cycloisomerase
2-chloro-2,5-dihydro-5-oxofuran-2-acetate lyase (decyclizing) (rxn07169): 2-Chloro-cis,cis-muconate <=> Cl- + trans-4-Carboxymethylenebut-2-en-4-olide. EC 5.5.1.7; KEGG R06840
5-fluoromuconolactone lyase (decyclizing) (rxn07907): H+ + 2-Fluoro-cis,cis-muconate <=> 5-Fluoromuconolactone. EC 5.5.1.7; KEGG R08119; MetaCyc RXN-10122
2,3,5-trichlorodienelactone lyase (decyclizing) (rxn15997): Cl- + 2,3,5-Trichlorodienelactone => Tetrachloro-cis,cis-muconate. EC 5.5.1.7; KEGG R09135
chloromuconate chloromuconate (rxn16077): H+ + 3,5-Dichloro-2-methylmuconate <=> 3,5-Dichloro-2-methylmuconolactone. EC 5.5.1.7; KEGG R09215; MetaCyc RXN-10099
chloromuconate cycloisomerase (rxn16079): 3,5-Dichloro-2-methylmuconolactone <=> H+ + Cl- + 3-Chloro-2-methyldienelactone. EC 5.5.1.7; KEGG R09217; MetaCyc RXN-10101
chloromuconate cycloisomerase (rxn16083): Cl- + 2-Chloro-5-methyl-cis-dienelactone => 3,5-Dichloro-2-methylmuconate. EC 5.5.1.7; KEGG R09221; MetaCyc RXN-10100
Cycloeucalenol lyase (cyclopropane-decyclizing) (rxn02677): Cycloeucalenol <=> Obtusifoliol. EC 5.5.1.9; KEGG R03775; MetaCyc CYCLOEUCALENOL-CYCLOISOMERASE-RXN; also called cycloeucalenol cycloisomerase; cycloeucalenol-obtusifoliol isomerase
alpha-Pinene-oxide lyase (decyclizing) (rxn02837): cis-2-Methyl-5-isopropylhexa-2,5-dienal => alpha-Pinene-oxide. EC 5.5.1.10; KEGG R04040; MetaCyc ALPHA-PINENE-OXIDE-DECYCLASE-RXN; Rhea 16693, 16694, 16695, 16696; also called alpha-pinene oxide lyase; alpha-pinene-oxide decyclase
2,4-Dichloro-2,5-dihydro-5-oxofuran-2-acetate lyase (decyclizing) (rxn03018): H+ + 2,4-Dichloro-cis,cis-muconate => 3,5-Dichloro-2,5-dihydro-2-oxofuran-5-acetate. EC 5.5.1.11; KEGG R04345; MetaCyc DICHLOROMUCONATE-CYCLOISOMERASE-RXN, RXN-9856; Rhea 17437, 17438, 17439, 17440; also called dichloromuconate cycloisomerase
R05393 (rxn03694): Cl- + trans-2-Chlorodienelactone => 2,4-Dichloro-cis,cis-muconate. EC 5.5.1.11; KEGG R05393; MetaCyc RXN-9856
(+)-Copalyl-diphosphate lyase (decyclizing) (rxn15607): Geranylgeranyl diphosphate => Copalyl diphosphate. EC 5.5.1.12; KEGG R06298; MetaCyc RXN-4861; Rhea 24316, 24317, 24318, 24319; also called copalyl diphosphate synthase
(+)-copalyl-diphosphate lyase (decyclizing) (rxn24021): Geranylgeranyl diphosphate => Copalyl diphosphate. EC 5.5.1.12; KEGG R06298; MetaCyc RXN-4861; Rhea 24316, 24317, 24318, 24319; also called copalyl diphosphate synthase; obsolete duplicate of rxn15607
ent-Copalyl-diphosphate lyase (rxn01490): Geranylgeranyl diphosphate => Copalyl diphosphate. EC 5.5.1.13; KEGG R02068; MetaCyc 5.5.1.13-RXN; Rhea 14841, 14842, 14843, 14844; also called ent-CDP synthase; ent-copalyl diphosphate synthase; ent-copalyl-diphosphate lyase (decyclizing); ent-kaurene synthase A
ent-copalyl-diphosphate lyase (decyclizing) (rxn18989): Geranylgeranyl diphosphate => Copalyl diphosphate. EC 5.5.1.13; KEGG R02068; MetaCyc 5.5.1.13-RXN; Rhea 14841, 14842, 14843, 14844; also called ent-CDP synthase; ent-Copalyl-diphosphate lyase; ent-copalyl diphosphate synthase; ent-kaurene synthase A; obsolete duplicate of rxn01490
9alpha-Copalyl-diphosphate lyase (decyclizing) (rxn04185): Geranylgeranyl diphosphate => syn-Copalyl diphosphate. EC 5.5.1.14; KEGG R06312; MetaCyc RXN-8528; Rhea 25524, 25525, 25526, 25527; also called OsCPSsyn; OsCyc1; syn-CPP synthase; syn-copalyl diphosphate synthase
terpentedienyl-diphosphate lyase (decyclizing) (rxn16560): Geranylgeranyl diphosphate => Terpentedienyl diphosphate. EC 5.5.1.15; KEGG R09714; MetaCyc RXN-9456; Rhea 25613, 25614, 25615, 25616; also called Cyc1; clerodadienyl diphosphate synthase; terpentedienol diphosphate synthase; terpentedienyl-diphosphate synthase
halima-5(6),13-dien-15-yl-diphosphate lyase (cyclizing) (rxn16561): Geranylgeranyl diphosphate => Halima-5(6),13-dien-15-yl diphosphate. EC 5.5.1.16; KEGG R09715; MetaCyc RXN-9457; also called Rv3377c; halimadienyl diphosphate synthase; halimadienyl-diphosphate synthase; tuberculosinol diphosphate synthase
(S)-beta-macrocarpene lyase (decyclizing) (rxn16467): beta-Bisabolene => (S)-beta-Macrocarpene. EC 5.5.1.17; KEGG R09625; MetaCyc RXN-11903; Rhea 28282, 28283, 28284, 28285; also called (S)-beta-macrocarpene synthase; TPS11; TPS6
carotenoid psi-end group lyase (decyclizing) (rxn04772): Lycopene => delta-Carotene. EC 5.5.1.18; KEGG R06963; MetaCyc RXN1F-147; also called lycopene epsilon-cyclase
RXNBWI-7189.c (rxn04774): gamma-Carotene => alpha-Carotene. EC 5.5.1.18
carotenoid psi-end group lyase (decyclizing) (rxn07631): delta-Carotene => epsilon-Carotene. EC 5.5.1.18; KEGG R07840; MetaCyc RXN-8028; also called lycopene epsilon-cyclase
lycopene epsilon-cyclase (rxn22948): Carotenoid-psi-end-group <=> Carotenoid-epsilon-end-group. EC 5.5.1.18; MetaCyc RXN-12495; also called CrtL-e; LCYe; carotenoid psi-end group lyase (decyclizing); not balanced as written (CPDFORMERROR)
lycopene epsilon-cyclase (rxn26503): Lycopene => delta-Carotene. EC 5.5.1.18; KEGG R06963; MetaCyc RXN1F-147; also called carotenoid psi-end group lyase (decyclizing); obsolete duplicate of rxn04772
RXN-8028.d (rxn28388): delta-Carotene => epsilon-Carotene. EC 5.5.1.18; KEGG R07840; MetaCyc RXN-8028; also called carotenoid psi-end group lyase (decyclizing); lycopene epsilon-cyclase; obsolete duplicate of rxn07631
RXNBWI-7189.d (rxn28896): gamma-Carotene => alpha-Carotene. EC 5.5.1.18; obsolete duplicate of rxn04774
carotenoid beta-end group lyase (decyclizing) (rxn03646): Lycopene => gamma-Carotene. EC 5.5.1.19; KEGG R05341; MetaCyc RXN1F-150; Rhea 32219, 32220, 32221, 32222; also called lycopene beta-cyclase
carotenoid beta-end group lyase (decyclizing) (rxn07646): beta-Zeacarotene => 7,8-Dihydro-beta-carotene. EC 5.5.1.19; KEGG R07856; MetaCyc RXN-19150; Rhea 67980, 67981, 67982, 67983
carotenoid beta-end group lyase (decyclizing) (rxn11574): gamma-Carotene => beta-Carotene. EC 5.5.1.19; KEGG R03824; MetaCyc RXN1F-151; Rhea 32239, 32240, 32241, 32242; also called lycopene beta-cyclase
CrtY (rxn22949): Carotenoid-psi-end-group <=> Carotenoid-beta-end-group. EC 5.5.1.19; MetaCyc RXN-12496; also called CrtL; CrtL-b; carotenoid beta-end group lyase (decyclizing); lycopene beta-cyclase; not balanced as written (CPDFORMERROR)
lycopene beta-cyclase (rxn26505): Lycopene => gamma-Carotene. EC 5.5.1.19; KEGG R05341; MetaCyc RXN1F-150; Rhea 32219, 32220, 32221, 32222; also called carotenoid beta-end group lyase (decyclizing); obsolete duplicate of rxn03646
lycopene beta-cyclase (rxn26506): gamma-Carotene => beta-Carotene. EC 5.5.1.19; KEGG R03824; MetaCyc RXN1F-151; Rhea 32239, 32240, 32241, 32242; also called carotenoid beta-end group lyase (decyclizing); obsolete duplicate of rxn11574
prosolanapyrone-III:(-)-solanapyrone A isomerase (rxn16756): Prosolanapyrone III => (-)-Solanapyrone A. EC 5.5.1.20; KEGG R09918; MetaCyc RXN-12675; Rhea 31683, 31684, 31685, 31686; also called (-)-solanapyrone-A lyase (decyclizing); prosolanapyrone-III cycloisomerase
(+)-Bornyl-diphosphate lyase (decyclizing) (rxn01469): Geranyldiphosphate => (+)-Bornyl-diphosphate. EC 5.5.1.22, 5.5.1.8; KEGG R02007; MetaCyc GERANYL-DIPHOSPHATE-CYCLASE-RXN, RXN-13002; Rhea 18209, 18210, 18211, 18212; also called (+)-bornyl diphosphate synthase; (+)-bornylpyrophosphate cyclase; (-)-bornyl diphosphate synthase; bornyl pyrophosphate synthase
R06676 (rxn07141): NAME <=> Auraviketone. EC 5.5.1.23; KEGG R06676; also called auraviketone lyase (decyclizing)
unnamed reaction (rxn47195): auraviketone <=> NAME. EC 5.5.1.23; MetaCyc RXN-14876
R07502 (rxn07333): 2,3-Dimethyl-5-phytylquinol => gamma-Tocopherol. EC 5.5.1.24; KEGG R07502; MetaCyc RXN-2543; Rhea 37983, 37984, 37985, 37986; also called gamma-tocopherol lyase (decyclizing)
RXN-2543.d (rxn23798): 2,3-Dimethyl-5-phytylquinol => gamma-Tocopherol. EC 5.5.1.24; KEGG R07502; MetaCyc RXN-2543; Rhea 37983, 37984, 37985, 37986; also called gamma-tocopherol lyase (decyclizing); obsolete duplicate of rxn07333
delta-tocotrienol lyase (decyclizing) (rxn40371): 2-methyl-6-geranylgeranyl-1,4-benzoquinol => delta-Tocotrienol. EC 5.5.1.24; KEGG R10623; MetaCyc RXN-14921; Rhea 38015, 38016, 38017, 38018
unnamed reaction (rxn48149): 3,6-anhydro-L-galactonate <=> 2-keto-3-deoxy-L-galactonate. EC 5.5.1.25; dG'0 -1.8 +/- 0.4 kcal/mol (eQuilibrator); MetaCyc RXN-15893; Rhea 21512, 21513, 21514, 21515
R09328 (rxn16169): NAME <=> Nogalaviketone. EC 5.5.1.26; KEGG R09328; MetaCyc RXN-16288; Rhea 44356, 44357, 44358, 44359
unnamed reaction (rxn42742): 1,4-glucarolactone => H+ + 5-Dehydro-4-deoxy-D-glucarate. EC 5.5.1.27; dG'0 -14.9 +/- 0.5 kcal/mol (eQuilibrator); MetaCyc RXN-15907
unnamed reaction (rxn44295): Geranylgeranyl diphosphate => (-)-kolavenyl diphosphate. EC 5.5.1.28; MetaCyc RXN-18893; Rhea 54684, 54685, 54686, 54687
unnamed reaction (rxn44163): Geranylgeranyl diphosphate => (+)-kolavenyl diphosphate. EC 5.5.1.29; MetaCyc RXN-18977; Rhea 54676, 54677, 54678, 54679
unnamed reaction (rxn46018): Geranylgeranyl diphosphate => (13E)-labda-7,13-dien-15-yl diphosphate. EC 5.5.1.30; MetaCyc RXN-14242; Rhea 54692, 54693, 54694, 54695
unnamed reaction (rxn47881): 3-geranyl-3-[(Z)-2-isocyanoethenyl]-1H-indole <=> hapalindole H. EC 5.5.1.31; MetaCyc RXN-19281; Rhea 30663, 30664, 30665, 30666
unnamed reaction (rxn40687): 3-geranyl-3-[(Z)-2-isocyanoethenyl]-1H-indole <=> 12-epi-hapalindole U. EC 5.5.1.32; MetaCyc RXN-19273; Rhea 56452, 56453, 56454, 56455
unnamed reaction (rxn45634): 3-geranyl-3-[(Z)-2-isocyanoethenyl]-1H-indole <=> (6aS,9S,10R,10aS)-9-ethenyl-10-isocyano-6,6,9-trimethyl-5,6,6a,7,8,9,10,10a-octahydroindeno[2,1-b]indole. EC 5.5.1.33; MetaCyc RXN-19282; Rhea 56456, 56457, 56458, 56459